Regulon: NtrC regulon
Organism: Shewanella oneidensis MR-1
Source: RegPrecise 3
Regulator type: Transcription factor
Regulation mode: activator
Size: 6 genes in 4 operons
Method: comparative genomics reconstruction; positions are relative to the first gene's start codon
Biological process: Nitrogen assimilation
Effector: Phosphorylated NtrB, signal histidine kinase
Regulator family: Fis
Regulator locus tag: SO_4472
Regulog: NtrC - Shewanellaceae

Regulated operons:
- glnA. Sites: TGCACTAAAATGGGGGA at -246 (score 4.6); TGCACCAACACAGTGCA at -179 (score 5.4). Genes: glnA (SO_4410): glutamine synthetase, type I.
- ntrB-ntrC. Sites: TGCACCAAATCGGTGCA at -52 (score 6); TGCAACATAAGGGTGCA at -39 (score 4.9). Genes: ntrB (SO_4471): nitrogen regulation protein; ntrC (SO_4472): nitrogen regulation protein NR(I).
- glnK2. Sites: TGCACCAAAATCGCGCA at -181 (score 5.3); CGCACCAAATCAGGGCA at -168 (score 4.8). Genes: glnK2 (SO_3819): nitrogen regulatory protein P-II.
- glnB-amtB. Site: TGCACAATTCTGGTGCA at -142 (score 5.5). Genes: glnB (SO_0761): nitrogen regulatory protein P-II 1; amtB (SO_0760): ammonium transporter.
